N-phenylmaleimide
Mus musculus, Comparative Toxicogenomics Database, MeSH C028525

Effects on cell and tissue processes:
- N-phenylmaleimide results in increased cell death, in Blood, Cell Line, Tumor (PMID 27507602)
- N-phenylmaleimide results in increased cell death, in Skin, Cell Line, Tumor (PMID 27507602)
- [N-phenylmaleimide analog co-treated with 1-Methyl-3-isobutylxanthine co-treated with Dexamethasone co-treated with INS1 protein] results in increased fat cell differentiation, in 3T3-L1 Cells (PMID 27507602)
- [N-phenylmaleimide co-treated with 1-Methyl-3-isobutylxanthine co-treated with Dexamethasone co-treated with INS1 protein] results in increased fat cell differentiation, in 3T3-L1 Cells (PMID 27507602)
